ncs1a (ZFIN:ZDB-GENE-021220-1)
Organism: Danio rerio
Type: Gene Ontology causal activity model

Annotated activities:
- ncs1a acts causally upstream of or within semicircular canal morphogenesis [PMID 15898063]
- ncs1a acts causally upstream of or within semicircular canal development [PMID 19320994]